5S-HPETE
Type: metabolite

Targets:
OXER1 [OXER1] (agonist, full agonist; pEC50 7.0; human; PMID 16039985)
TRPV1 [Trpv1] (activator, agonist; pEC50 5.0; rat; PMID 10823958)